Organism: Mus musculus
Source: miRTarBase
Content: experimentally tested microRNA to target interactions; genes are those of the organism named

Weak evidence from HITS-CLIP聽, PMID 24038734 (2):
Pxdn, Igfbp4

microRNA: hsa-miR-33a-3p
